RCF-1 fiber
Rattus norvegicus, Comparative Toxicogenomics Database, MeSH C103119

RCF-1 fiber results in increased expression of mRNA:
- Tnf (PMID 7849857)

Interactions in context:
- [RCF-1 fiber co-treated with Lipopolysaccharides] results in increased expression of IL1A mRNA (PMID 9400719)
- [RCF-1 fiber co-treated with Lipopolysaccharides] results in increased expression of TNF mRNA (PMID 9400719)

Effects on cell and tissue processes:
- RCF-1 fiber affects immunoglobulin production, in Lung (PMID 17086511)
- RCF-1 fiber results in increased immunoglobulin production, in Blood (PMID 17086511)
